Pathway figure: Heat stress can directly disrupt or harm the functioning of proteins, membranes, and DNA in plants or by generating reactive oxygen and nitrogen species (ROS/RNS)
Paper: Appraisal of the Role of Gaseous Signaling Molecules in Thermo-Tolerance Mechanisms in Plants. Harsha Gautam, et al. Plants (Basel). 2024 Mar;13(6). PMC10975175, F1
Candidate Homo sapiens genes, from OCR of the figure and alias matching: FAM20C, PSEN2, TFF1, TAS2R64P, ATP8A2, HSP90B2P, ERF, ETF1, ZFP36L1, TFAP2C

Caption: Heat stress can directly disrupt or harm the functioning of proteins, membranes, and DNA in plants or by generating reactive oxygen and nitrogen species (ROS/RNS). This disruption negatively impacts photosynthesis and plant growth. Ethylene, acting through EIN3 (signaling component), triggers the activation of ERF95, ERF97, ERF1, ERF74, and ERF75 by binding to their respective promoter regions. ERF95 and ERF97 can form both heterodimers and homodimers, and they play a role in regulating the expression of HSFA2 by directly binding to its promoter. ERF1, on the other hand, controls the expression of HSFA3. All of these, in turn, regulate the expression of various genes responsible for producing heat shock proteins (HSPs), antioxidants, and osmolytes, thus helping plants in heat stress tolerance. Red solid arrow: Direct heat-mediated effect; Red faded arrow: Heat-induced ROS/RNS mediated effect; Green arrow: Ethylene mediated responses (solid arrow: direct pathway; dotted arrow: multistep pathway; head flat arrow: Inhibition)
